Curated chemical-gene interactions, Comparative Toxicogenomics Database
Organism: Sus scrofa

Effects on cell and tissue processes:
- [deoxynivalenol affects regulation of metabolic process] which results in decreased abundance of the compound, in Serum (PMID 35307453)

Compound: nicotinuric acid (MeSH C002477)
